Pathway: methylglyoxal degradation
Organism: Rattus norvegicus (Rat)

Class: Secondary metabolite metabolism

Sub-pathway: (R)-lactate from methylglyoxal
Step 1 of 2: Lactoylglutathione lyase, gene Glo1, UniProt Q6P7Q4, EC 4.4.1.5
  methylglyoxal + glutathione => (R)-S-lactoylglutathione [RHEA:19069] PMID:8719777
  Cofactors: Zn(2+)
  Function: Catalyzes the conversion of hemimercaptal, formed from methylglyoxal and glutathione, to S-lactoylglutathione (PubMed:8719777). Involved in the regulation of TNF-induced transcriptional activity of NF-kappa-B (By similarity). Required for normal osteoclastogenesis (By similarity).
Step 2 of 2: Hydroxyacylglutathione hydrolase, mitochondrial, gene Hagh, UniProt O35952, EC 3.1.2.6
  an S-(2-hydroxyacyl)glutathione + H2O => a 2-hydroxy carboxylate + glutathione + H(+) [RHEA:21864] PMID:8719777
  (R)-S-lactoylglutathione + H2O => (R)-lactate + glutathione + H(+) [RHEA:25245] PMID:8719777
  Cofactors: Zn(2+)
  Location: [Isoform 1]: Mitochondrion matrix. [Isoform 2]: Cytoplasm
